SynGO synapse annotation of Elfn2
Organism: Mus musculus
Type: Gene Ontology causal activity model
Rationale: This paper described ELFN2 as a new transsynaptic interactor of mGluR7. In Figure 1 evidence is provided that ELFN2 is present in synaptosomal preparations with high enrichment in the postsynaptic density fraction. Based on the known transmembrane topology of this protein, "integral component of ... membrane" term was selected.. Experimental description: from figure legend: "Representative immunoblots for ELFN2 of subcellular fractionation of wild-type mouse brain" antibody; ELFN2, Sigma Cat#HPA000781 (1:1000)

Annotated activities:
1. activity of Elfn2 [cell fractionation, immunodetection assay, qualitative western immunoblotting: PMID 31485013]
   occurs in: postsynaptic density membrane [PMID 31485013]

Gene products: Elfn2